UDP-2-acetamido-3-amino-2,3-dideoxy-alpha-D-glucopyranose (cpd39655) in ModelSEED biochemistry

formula C17H27N4O16P2, charge -1; SMILES CC(=O)N[C@H]1[C@@H](OP(=O)([O-])OP(=O)([O-])OC[C@H]2O[C@@H](n3ccc(=O)[nH]c3=O)[C@H](O)[C@@H]2O)O[C@H](CO)[C@@H](O)[C@@H]1[NH3+]; InChIKey QPTCOSNRFJXEED-CFRASDGPSA-M

Synonyms: UDP-2,3-dideoxy-2-acetamido-3-amino-alpha-D-glucopyranose

MetaCyc CPD-24442; ChEBI 184123

Consumed in:
- UDP-2-acetamido-3-amino-2,3-dideoxy-alpha-D-glucopyranose + a (3R)-hydroxyacyl-[ACP] <=> H+ + ACP + a UDP-2-acetamido-3-{[(3R)-3-hydroxyacyl]amino}-2,3-dideoxy-alpha-D-glucopyranose (rxn56720)
- R-3-Hydroxypalmitoyl-ACPs + UDP-2-acetamido-3-amino-2,3-dideoxy-alpha-D-glucopyranose <=> H+ + ACP + UDP-2-acetamido-2,3-dideoxy-3-{[(3R)-3-hydroxyhexadecanoyl]amino}-alpha-D-glucopyranose (rxn57404)
- (R)-3-Hydroxyacyl-[acyl-carrier protein] + UDP-2-acetamido-3-amino-2,3-dideoxy-alpha-D-glucopyranose <=> ACP + a UDP-2-acetamido-2,3-dideoxy-3-{[(3R)-3-hydroxyacyl]amino}-alpha-D-glucopyranose (rxn57946)
- D-3-Hydroxydodecanoyl-[acp] + UDP-2-acetamido-3-amino-2,3-dideoxy-alpha-D-glucopyranose <=> ACP + UDP-2-acetamido-2,3-dideoxy-3-{[(3R)-3-hydroxydodecanoyl]amino}-alpha-D-glucopyranose (rxn58232)
- 2-Oxoglutarate + UDP-2-acetamido-3-amino-2,3-dideoxy-alpha-D-glucopyranose <=> L-Glutamate + UDP-2-deoxy-2-acetamido-3-dehydro-alpha-D-glucopyranose (rxn60535)